MNXR155991: Dolichol12phosphateendoplasmicreticulartransport

Reaction: Dolichol(12subunits)phosphate [side 1] = Dolichol(12subunits)phosphate [side 2]
Mass and charge balanced. Transport between compartments.
Compounds:
- Dolichol(12subunits)phosphate (MNXM1092917; biggM:dolp12)

The same reaction in each source database:
- BiGG DOLP12ter (Dolichol12phosphateendoplasmicreticulartransport): Dolichol(12subunits)phosphate [endoplasmic reticulum] = Dolichol(12subunits)phosphate [cytosol]
